Relations of Homo sapiens WDR5B in Comparative Toxicogenomics Database, through Pathway Commons
Pathway Commons computed the links between genes from records about chemicals. Many just mean that two genes share a chemical or a treatment in the cited papers.

WDR5B is affected by 2,3,7,8-tetrachlorodibenzodioxine [PMID 29704546]; CGP 52608 [PMID 28238834]; CH-223191 [PMID 29704546]; Delta(9)-tetrahydrocannabinol [PMID 29691375]; Selenium [PMID 19244175]; aristolochic acid A [PMID 33212167]; avobenzone [PMID 31016361]; butanal [PMID 26079696]; carbamazepine [PMID 25979313]; copper(II) sulfate [PMID 19549813]; cyclosporin A [PMID 20106945, 27989131]; formaldehyde [PMID 20655997, 23649840]; methyl methanesulfonate [PMID 23649840]; methylmercury chloride [PMID 28001369]; naphthoquinone [PMID 23811387]; paracetamol [PMID 26690555]; quercetin [PMID 21632981]; silicon dioxide [PMID 25351596]; sodium dodecyl sulfate [PMID 31734321]; tebuconazole [PMID 30458266]; urethane [PMID 28818685].
WDR5B is in a complex with RORA.